EGFR tyrosine kinase inhibitor resistance
Organism: Homo sapiens
Source: CPAD, pathway category

Members (10):
CDH13, CX3CL1, EGR1, KLF10, P2RX7, PDPN, RAB5A, RHBDD1, SPINK1, TGFA